MNXR104510: Sulfoquinovosyltransferase (n-C18 1)

Reaction: UDP (MNXM1102128) + Sulfoquinovosyldiacylglycerol (n-C18 1) (MNXM147314) = UDP-alpha-D-6-sulfoquinovose (MNXM3379) + 1,2-Diacyl-sn-glycerol (dioctadec-11-enoyl, n-C18:1) (MNXM3775) + H2O (WATER)
Not balanced or not checked.
Compounds:
- UDP (MNXM1102128; chebi:58223), C9H11N2O12P2, charge -3, SMILES O=C1C=CN([C@@H]2O[C@H](COP(=O)([O-])OP(=O)([O-])[O-])[C@@H](O)[C@H]2O)C(=O)N1
- Sulfoquinovosyldiacylglycerol (n-C18 1) (MNXM147314; biggM:sqdg181)
- UDP-alpha-D-6-sulfoquinovose (MNXM3379; chebi:60009), C15H21N2O19P2S, charge -3, SMILES O=C1C=CN([C@@H]2O[C@H](COP(=O)([O-])OP(=O)([O-])O[C@H]3O[C@H](CS(=O)(=O)[O-])[C@@H](O)[C@H](O)[C@H]3O)[C@@H](O)[C@H]2O)C(=O)N1
- 1,2-Diacyl-sn-glycerol (dioctadec-11-enoyl, n-C18:1) (MNXM3775; biggM:12dgr181), C39H72O5, charge 0, SMILES CCCCCCC=CCCCCCCCCCC(=O)OCC(CO)OC(=O)CCCCCCCCCC=CCCCCCC
- H2O (WATER; mnx:WATER), H2O, charge 0, SMILES [H]O[H]

The same reaction in each source database:
- BiGG SQD2_181 (Sulfoquinovosyltransferase (n-C18 1)): H+ + UDP C9H11N2O12P2 + Sulfoquinovosyldiacylglycerol (n-C18 1) = 1,2-Diacyl-sn-glycerol (dioctadec-11-enoyl, n-C18:1) + H2O H2O + UDP-6-sulfoquinovose
